TSPY1 (testis specific protein, Y-linked 1)
Signalling relations curated in SPIKE. Organism: Homo sapiens.

- Interacts with: TSPY1 (IP) [PMID 18649364]; TSPY1 (IP) [PMID 18649364]; EEF1A1 [PMID 18649364]